NFKB1-NFKBIA-RELA complex
Homo sapiens, CORUM

IkappaB alpha binds the NF-kappaB p50/p65 heterodimer with 60- and 27-fold higher affinity than the p50 and p65 homodimers, respectively and inhibits DNA binding activity of NF(kappa)B heterodimer. (PMID:12972430)

Synonyms: NF(kappa)B p50-p65-IKBA complex; NFKB1-NFKBIA-RELA complex; I(kappa)B(alpha)-NF(kappa)Bp65-NF(kappa)Bp50 complex;
Functions: cytoplasm; canonical NF-kappaB signal transduction; negative regulation of DNA-templated transcription
Cell line: HEK293 cells
Purification: coimmunoprecipitation
Reference: PMID 12972430

Subunits (3):
- NFKB1 (nuclear factor kappa B subunit 1): Nuclear factor NF-kappa-B p105 subunit
- NFKBIA (NFKB inhibitor alpha): NF-kappa-B inhibitor alpha
- RELA (RELA proto-oncogene, NF-kB subunit): Transcription factor p65
